MNXR159406: 2-lysophosphatidylethanolamine O-acyl transferase (18:1(9Z)/22:6(4Z,7Z,10Z,13Z,16Z,19Z))

Reaction: Phosphatidylethanolamine(18:1(9Z)/22:6(4Z,7Z,10Z,13Z,16Z,19Z)) (MNXM1093884) + CoA (MNXM727276) = (4Z,7Z,10Z,13Z,16Z,19Z)-docosahexaenoyl-CoA (MNXM1104405) + 1-Oleoylglycerophosphoethanolamine (Delta 9) (MNXM9584)
Not balanced or not checked.
Compounds:
- Phosphatidylethanolamine(18:1(9Z)/22:6(4Z,7Z,10Z,13Z,16Z,19Z)) (MNXM1093884; biggM:pe1819Z226n3)
- CoA (MNXM727276; chebi:57287), C21H32N7O16P3S, charge -4, SMILES CC(C)(COP(=O)([O-])OP(=O)([O-])OC[C@H]1O[C@@H](N2C=NC3=C2N=CN=C3N)[C@H](O)[C@@H]1OP(=O)([O-])[O-])[C@@H](O)C(=O)NCCC(=O)NCCS
- (4Z,7Z,10Z,13Z,16Z,19Z)-docosahexaenoyl-CoA (MNXM1104405; chebi:74298), C43H62N7O17P3S, charge -4, SMILES CC/C=C\C/C=C\C/C=C\C/C=C\C/C=C\C/C=C\CCC(=O)SCCNC(=O)CCNC(=O)[C@H](O)C(C)(C)COP(=O)([O-])OP(=O)([O-])OC[C@H]1O[C@@H](N2C=NC3=C2N=CN=C3N)[C@H](O)[C@@H]1OP(=O)([O-])[O-]
- 1-Oleoylglycerophosphoethanolamine (Delta 9) (MNXM9584; biggM:peole_hs), C23H46NO7P, charge 0, SMILES CCCCCCCC/C=C/CCCCCCCC(=O)OCC(O)COP(=O)(O)OCCN

The same reaction in each source database:
- BiGG LPEAT_OLE_DHA_sn2_c (2-lysophosphatidylethanolamine O-acyl transferase (18:1(9Z)/22:6(4Z,7Z,10Z,13Z,16Z,19Z))): Coenzyme A + Phosphatidylethanolamine(18:1(9Z)/22:6(4Z,7Z,10Z,13Z,16Z,19Z)) = Cervonyl coenzyme A + 1-Acyl-sn-glycero-3-phosphoethanolamine (n-C18:1)
